Text mining of the figure suggests these Homo sapiens genes: CA3, HDAC5, GRK5

Caption: Nuclear translocation of GRK5 occurs via stimulation of the Gαq pathway following pathologic stimulus such as transaortic constriction (TAC) or phenylephrine (PE) stimulation. This occurs following activation of calmodulin (CaM) by calcium (Ca2+) and subsequent binding to the N-terminus of GRK5. CaM binding causes GRK5 to dissociate from the plasma membrane and translocate to the nucleus. Once in the nucleus, GRK5 phosphorylates HDAC5 leading to its nuclear export and derepression of the transcription factor MEF2. In parallel, CaM also binds to and activates the phosphatase calcineurin which dephosphorylates NFAT leading to its nuclear translocation. At the level of the DNA, GRK5 potentiates NFAT:DNA binding and enhances the transcription of hypertrophic genes and subsequent maladaptive cardiac hypertrophy. Adapted from Hullmann et. al. “GRK5-Mediated Exacerbation of Pathological Cardiac Hypertrophy Involves Facilitation of Nuclear NFAT Activity”, Circ Res (2014) [].
Paper: “The Expanding GRK Interactome: Implications in Cardiovascular Disease and Potential for Therapeutic Development”. Jonathan Hullmann, et al. Pharmacol Res. ;110:52-64. PMC4914454, Figure 5
Pathway figure: “The Expanding GRK Interactome: Implications in Cardiovascular Disease and Potential for Therapeutic Development”
